ACADL (Homo sapiens): relations recorded in KEGG
The pairs below are inferred automatically from reactions and complexes. Any citations are for those, not for the pair itself.

ACADL catalyses a step that follows the step catalysed by AWAT2; GPD2; HMOX1; HMOX2; L2HGDH.
ACADL catalyses a step that precedes the step catalysed by AWAT2; GPD2 [PMID 1047780, 8549872, 8973539, 9469587, 9819701, 10407780 and 3 more].